Paradigm summarizing the crosstalk between gut microbiota and norepinephrine (NE) via the cAMP signaling pathway in mediating host energetics and thermogenesis during cold acclimation
The microbiota–gut–brain interaction in regulating host metabolic adaptation to cold in male Brandt’s voles (Lasiopodomys brandtii). Ting-Bei Bo, et al. ISME J. 2019 Dec;13(12):3037-3053. PMC6863827, F7

The paradigm summarizing the crosstalk between gut microbiota and norepinephrine (NE) via the cAMP signaling pathway in mediating host energetics and thermogenesis during cold acclimation. BAT brown adipose tissue, cAMP cyclic adenosine monophosphate, FFAR2 free fatty acid receptor 2, p-CREB phosphorylation of cAMP-response elementbinding protein, PKA protein kinase A, SCFAs short-chain fatty acids, UCP1 uncoupling protein 1, WAT white adipose tissue
